N1a-N5x:*-C8y:C8y-C8y; O1a-O2x:*-C8y:C8y-C8y
KEGG reaction class RC00767 (atom-type changes at the reaction centre, the different atoms and the matched atoms)

## Substrate-product pairs
3-Hydroxyanthranilate / Cinnavalininate
2-Aminophenol / 2-Aminophenoxazin-3-one
3-Amino-4-hydroxybenzoate / Grixazone B

## Reactions
4 2-Aminophenol + 3 Oxygen <=> 2 2-Aminophenoxazin-3-one + 6 H2O (R00074)
2 3-Hydroxyanthranilate + 4 Oxygen <=> Cinnavalininate + 2 Superoxide + 2 Hydrogen peroxide + 2 H+ (R02670)
2 3-Amino-4-hydroxybenzoate + Acetylcysteine + 2 Oxygen <=> Grixazone B + 4 H2O + CO2 (R10720)

## Pathways
Tryptophan metabolism (rn00380)
Biosynthesis of various other secondary metabolites (rn00997)
Metabolic pathways (rn01100)
Biosynthesis of secondary metabolites (rn01110)

## Orthologs
catalase [EC:1.11.1.6] (K03781)
catalase-peroxidase [EC:1.11.1.21] (K03782)
grixazone synthase / o-aminophenol oxidase [EC:1.10.3.15 1.10.3.4] (K20204)
o-aminophenol oxidase [EC:1.10.3.4] (K20219)
